4-guanidinobutanamide + H2O = 4-guanidinobutanoate + NH4(+)
Rhea reaction RHEA:34375

Left side:
- 4-guanidinobutanamide [4-guanidiniumylbutanamide(1+)]: CHEBI:58365; formula C5H13N4O, charge 1; SMILES NC(=[NH2+])NCCCC(N)=O
- H2O [water]: CHEBI:15377; formula H2O, charge 0; SMILES O
Right side:
- 4-guanidinobutanoate [4-guanidinobutanoic acid zwitterion]: CHEBI:57486; formula C5H11N3O2, charge 0; SMILES NC(=[NH2+])NCCCC(=O)[O-]
- NH4(+) [ammonium]: CHEBI:28938; formula H4N, charge 1; SMILES [NH4+]
Reaction SMILES (left to right): NC(=[NH2+])NCCCC(N)=O.[H]O[H]>>NC(=[NH2+])NCCCC(=O)[O-].[H][N+]([H])([H])[H]
Status: approved, chemically balanced.
Gene Ontology function: GO:0004040 amidase activity
Cross-references: MetaCyc GUANIDINOBUTANAMIDE-NH3-RXN; KEGG R03180
Specific form of: a monocarboxylic acid amide + H2O = a monocarboxylate + NH4(+) (RHEA:12020)

Literature: PMID:24218293
